2,2',3',4,4',5-hexachlorobiphenyl
Pusa sibirica, Comparative Toxicogenomics Database, MeSH C029790

2,2',3',4,4',5-hexachlorobiphenyl results in increased activity of protein:
- NR1I3 (PMID 19746742)
